beta-Cyclodextrins
Homo sapiens, Comparative Toxicogenomics Database, MeSH D047392

Beta-Cyclodextrins analog results in decreased activity of protein:
- KCNH2 (PMID 17513944)

Interactions in context:
- beta-Cyclodextrins analog inhibits the reaction [Cisapride results in decreased activity of KCNH2 protein] (PMID 17513944)
- beta-Cyclodextrins analog inhibits the reaction [E 4031 results in decreased activity of KCNH2 protein] (PMID 17513944)
- beta-Cyclodextrins analog inhibits the reaction [Terfenadine results in decreased activity of KCNH2 protein] (PMID 17513944)
